MNXR122696: RXN-9196.c

Reaction: 4-(1-methyl-2-pyrrolidinyl)-3-oxobutanoyl-CoA + CoA = acetyl-CoA + 1-methylpyrrolidine-2-acetyl-CoA
Mass and charge balanced.
Compounds:
- 4-(1-methyl-2-pyrrolidinyl)-3-oxobutanoyl-CoA (MNXM10154; metacycM:CPD-9772), C30H46N8O18P3S, charge -3, SMILES C[NH+]1CCCC1CC(=O)CC(=O)SCCNC(=O)CCNC(=O)[C@H](O)C(C)(C)COP(=O)([O-])OP(=O)([O-])OC[C@H]1O[C@@H](N2C=NC3=C2N=CN=C3N)[C@H](O)[C@@H]1OP(=O)([O-])[O-]
- CoA (MNXM727276; chebi:57287), C21H32N7O16P3S, charge -4, SMILES CC(C)(COP(=O)([O-])OP(=O)([O-])OC[C@H]1O[C@@H](N2C=NC3=C2N=CN=C3N)[C@H](O)[C@@H]1OP(=O)([O-])[O-])[C@@H](O)C(=O)NCCC(=O)NCCS
- acetyl-CoA (MNXM1104266; chebi:57288), C23H34N7O17P3S, charge -4, SMILES CC(=O)SCCNC(=O)CCNC(=O)[C@H](O)C(C)(C)COP(=O)([O-])OP(=O)([O-])OC[C@H]1O[C@@H](N2C=NC3=C2N=CN=C3N)[C@H](O)[C@@H]1OP(=O)([O-])[O-]
- 1-methylpyrrolidine-2-acetyl-CoA (MNXM9629; metacycM:CPD-9771), C28H44N8O17P3S, charge -3, SMILES C[NH+]1CCCC1CC(=O)SCCNC(=O)CCNC(=O)[C@H](O)C(C)(C)COP(=O)([O-])OP(=O)([O-])OC[C@H]1O[C@@H](N2C=NC3=C2N=CN=C3N)[C@H](O)[C@@H]1OP(=O)([O-])[O-]

The same reaction in each source database:
- MetaCyc RXN-9196: 1-methylpyrrolidine-2-acetyl-CoA + acetyl-CoA => 4-(1-methyl-2-pyrrolidinyl)-3-oxobutanoyl-CoA + coenzyme A
- ModelSEED rxn25436 (RXN-9196.c): Acetyl-CoA + 1-methylpyrrolidine-2-acetyl-CoA = CoA + 4-(1-methyl-2-pyrrolidinyl)-3-oxobutanoyl-CoA
